MNXR168059: reaction in the MetaNetX namespace

Reaction: 3-oxobutanoyl-[ACP] (MNXM1091236) + NADPH (MNXM738702) = (3R)-hydroxybutanoyl-[ACP] (MNXM1091237) + NADP(+) (MNXM5)
Not balanced or not checked.

The same reaction in each source database:
- Rhea 41804: 3-oxobutanoyl-[ACP] + NADPH + H(+) = (3R)-hydroxybutanoyl-[ACP] + NADP(+)
